Smallbone2013 - Glycolysis in S.cerevisiae - Iteration 18 (BioModels MODEL1303260018)

Organism: Saccharomyces cerevisiae

Smallbone2013 - Glycolysis in S.cerevisiae - Iteration 18
This model is described in the article:
A model of yeast glycolysis based on a consistent kinetic characterization of all its enzymes
Kieran Smallbone, Hanan L. Messiha, Kathleen M. Carroll, Catherine L. Winder, Naglis Malys, Warwick B. Dunn, Ettore Murabito, Neil Swainston, Joseph O. Dada, Farid Khan, Pınar Pir, Evangelos Simeonidis, Irena Spasić, Jill Wishart, Dieter Weichart, Neil W. Hayes, Daniel Jameson, David S. Broomhead, Stephen G. Oliver, Simon J. Gaskell, John E.G. McCarthy, Norman W. Paton, Hans V. Westerhoff, Douglas B. Kell, Pedro Mendes
FEBS Letters (in press)
Abstract:
We present an experimental and computational pipeline for the generation of kinetic models of metabolism, and demonstrate its application to glycolysis in Saccharomyces cerevisiae. Starting from an approximate mathematical model, we employ a “cycle of knowledge” strategy, identifying the steps with most control over flux. Kinetic parameters of the individual isoenzymes within these steps are measured experimentally under a standardised set of conditions. Experimental strategies are applied to establish a set of in vivo concentrations for isoenzymes and metabolites. The data are integrated into a mathematical model that is used to predict a new set of metabolite concentrations and reevaluate the control properties of the system. This bottom-up modelling study reveals that control over the metabolic network most directly involved in yeast glycolysis is more widely distributed than previously thought.

Compartments: cell (size 1) GO:0005829; extracellular (size 1) GO:0005576

Species
- ADP [cell]: initial 1.29; CHEBI:16761; KEGG C00008
- ATP [cell]: initial 4.29; CHEBI:15422; KEGG C00002
- acetaldehyde [cell]: symbol AcAld; initial 0.178141; CHEBI:15343; KEGG C00084
- 1,3-bisphosphoglycerate [cell]: symbol BPG; initial 0.000736873; CHEBI:16001; KEGG C00236
- dihydroxyacetone phosphate [cell]: symbol DHAP; initial 1.16138; CHEBI:16108; KEGG C00111
- fructose 1,6-bisphosphate [cell]: symbol F16bP; initial 4.58322; CHEBI:28013; KEGG C05378
- fructose 6-phosphate [cell]: symbol F6P; initial 0.235441; CHEBI:16084; KEGG C05345
- glucose 1-phosphate [cell]: symbol G1P; initial 0.539249; CHEBI:16077
- glycerol 3-phosphate [cell]: symbol G3P; initial 0.274003; CHEBI:15978; KEGG C00093
- glucose 6-phosphate [cell]: symbol G6P; initial 0.772483; CHEBI:17665; KEGG C00668
- glyceraldehyde 3-phosphate [cell]: symbol GAP; initial 0.315891; CHEBI:29052; KEGG C00118
- glucose [cell]: symbol GLC; initial 6.28; CHEBI:4167; KEGG C00031
- NAD [cell]: initial 1.50329; CHEBI:15846; KEGG C00003
- 2-phosphoglycerate [cell]: symbol P2G; initial 0.0677379; CHEBI:17835; KEGG C00631
- 3-phosphoglycerate [cell]: symbol P3G; initial 0.469825; CHEBI:17794; KEGG C00197
- phosphoenolpyruvate [cell]: symbol PEP; initial 0.610005; CHEBI:18021; KEGG C00074
- pyruvate [cell]: symbol PYR; initial 2.10847; CHEBI:15361; KEGG C00022
- trehalose 6-phosphate [cell]: symbol T6P; initial 0.02; CHEBI:18283
- UDP [cell]: initial 0.2815; CHEBI:17659
- UTP [cell]: initial 0.6491; CHEBI:46398
- AMP [cell]: initial 0.44; fixed; CHEBI:16027; KEGG C00020
- NADH [cell]: initial 0.0867097; fixed; CHEBI:16908; KEGG C00004
- UDP glucose [cell]: symbol UDG; initial 0.467246; fixed; CHEBI:18066
- acetate [cell]: symbol ACE; initial 223; fixed; CHEBI:30089
- ethanol [cell]: symbol EtOH; initial 221.89; fixed; CHEBI:16236; KEGG C00469
- fructose 2,6-bisphosphate [cell]: symbol F26bP; initial 0.003; fixed; CHEBI:28602; KEGG C00665
- glucose [extracellular]: symbol GLCx; initial 74; fixed; CHEBI:4167; KEGG C00031
- glycerol [cell]: symbol GLY; initial 0.15; fixed; CHEBI:17754; KEGG C00116
- succinate [cell]: symbol SUC; initial 0; fixed; CHEBI:30031; KEGG C00042
- trehalose [cell]: symbol TRH; initial 0.0153879; fixed; CHEBI:16551; KEGG C01083
- ADH1 [cell]: initial 0.163909; fixed
- ADH5 [cell]: initial 0.00424998; fixed
- CDC19 [cell]: initial 2.04839; fixed
- ENO1 [cell]: initial 0.686372; fixed
- ENO2 [cell]: initial 1.97445; fixed
- FBA1 [cell]: initial 1.33839; fixed
- GLK1 [cell]: initial 0.045087; fixed
- GPD1 [cell]: initial 0.00683511; fixed
- GPD2 [cell]: initial 0.000793406; fixed
- GPM1 [cell]: initial 0.73; fixed
- HOR2 [cell]: initial 0.00547347; fixed
- HXK1 [cell]: initial 0.0167807; fixed
- HXK2 [cell]: initial 0.0613314; fixed
- PDC1 [cell]: initial 1.06781; fixed
- PDC5 [cell]: initial 0.0123547; fixed
- PDC6 [cell]: initial 0.00654086; fixed
- PFK1 [cell]: initial 0.046785; fixed
- PFK2 [cell]: initial 0.0390366; fixed
- PGI1 [cell]: initial 0.138291; fixed
- PGK1 [cell]: initial 0.257657; fixed
- PGM1 [cell]: initial 0.0032623; fixed; SGD S000001610; UniProt P33401 PGM1
- PGM2 [cell]: initial 0.00125869; fixed; SGD S000004711; UniProt P37012 PGM2
- PYK2 [cell]: initial 0.00606994; fixed
- RHR2 [cell]: initial 0.0511805; fixed
- TDH1 [cell]: initial 0.350865; fixed
- TDH2 [cell]: initial 0; fixed
- TDH3 [cell]: initial 4.2044; fixed
- TPI1 [cell]: initial 0.294358; fixed
- TPS1 [cell]: initial 0.00339248; fixed; SGD S000000330; UniProt Q00764 TPS1
- TPS2 [cell]: initial 0.00265985; fixed; SGD S000002481; UniProt P31688 TPS2
- UGP1 [cell]: initial 0.00620211; fixed; SGD S000001518; UniProt P32861 UGP1

Reactions
1. alcohol dehydrogenase [ADH1] (biochemical reaction): acetaldehyde [cell] + NADH [cell] <=> ethanol [cell] + NAD [cell]
   modifiers: ADH1 [cell] (raises the rate), acetaldehyde [cell], NADH [cell], ethanol [cell], NAD [cell]
   rate = cell * rmm_bb(AcAld, NADH, EtOH, NAD, ADH1 * kcat, Kacald, Kiacald, Knadh, Kinadh, Ketoh, Kietoh, Knad, Kinad, Keq_ADH)
   with kcat = 176 per second, Ketoh = 17 mM, Kinad = 0.92 mM, Knad = 0.17 mM, Knadh = 0.11 mM, Kinadh = 0.031 mM, Kacald = 0.4622 mM, Kiacald = 1.1 mM, Kietoh = 90 mM
   KEGG R00754, EC 1.1.1.1, GO:0004022
2. alcohol dehydrogenase [ADH5] (biochemical reaction): acetaldehyde [cell] + NADH [cell] <=> ethanol [cell] + NAD [cell]
   modifiers: ADH5 [cell], acetaldehyde [cell], NADH [cell], ethanol [cell], NAD [cell]
   rate = cell * rmm_bb(AcAld, NADH, EtOH, NAD, ADH5 * kcat, Kacald, Kiacald, Knadh, Kinadh, Ketoh, Kietoh, Knad, Kinad, Keq_ADH)
   with kcat = 0 per second, Ketoh = 17 mM, Kinad = 0.92 mM, Knad = 0.17 mM, Knadh = 0.11 mM, Kinadh = 0.031 mM, Kacald = 1.11 mM, Kiacald = 1.1 mM, Kietoh = 90 mM
   KEGG R00754, EC 1.1.1.1, GO:0004022
3. adenylate kinase (biochemical reaction): 2 ADP [cell] <=> ATP [cell] + AMP [cell]
   modifiers: ADP [cell], AMP [cell], ATP [cell]
   rate = cell * rma(ADP * ADP, AMP * ATP, k, Keq)
   with k = 0.75 per mM per second, Keq = 0.45
   EC 2.7.4.3, GO:0004017, KEGG R00127
4. ATPase (biochemical reaction): ATP [cell] => ADP [cell]
   modifier: ATP [cell]
   rate = cell * imm1_np(ATP, Vmax, Katp)
   with Vmax = 6.16 mM per second, Katp = 3 mM
   GO:0016887
5. enolase [ENO1] (biochemical reaction): 2-phosphoglycerate [cell] <=> phosphoenolpyruvate [cell]
   modifiers: ENO1 [cell] (raises the rate), 2-phosphoglycerate [cell], phosphoenolpyruvate [cell]
   rate = cell * rmm1(P2G, PEP, ENO1 * kcat, Kp2g, Kpep, Keq_ENO)
   with kcat = 7.6 per second, Kp2g = 0.043 mM, Kpep = 0.5 mM
   KEGG R00658, EC 4.2.1.11, GO:0004634
6. enolase [ENO2] (biochemical reaction): 2-phosphoglycerate [cell] <=> phosphoenolpyruvate [cell]
   modifiers: ENO2 [cell] (raises the rate), 2-phosphoglycerate [cell], phosphoenolpyruvate [cell]
   rate = cell * rmm1(P2G, PEP, ENO2 * kcat, Kp2g, Kpep, Keq_ENO)
   with kcat = 19.87 per second, Kp2g = 0.104 mM, Kpep = 0.5 mM
   KEGG R00658, EC 4.2.1.11, GO:0004634
7. fructosebisphosphate aldolase (biochemical reaction): fructose 1,6-bisphosphate [cell] <=> dihydroxyacetone phosphate [cell] + glyceraldehyde 3-phosphate [cell]
   modifiers: FBA1 [cell] (raises the rate), fructose 1,6-bisphosphate [cell], dihydroxyacetone phosphate [cell], glyceraldehyde 3-phosphate [cell]
   rate = cell * rmm_ub(F16bP, DHAP, GAP, FBA1 * kcat, Kf16bp, Kdhap, Kgap, Kigap, Keq)
   with kcat = 4.139 per second, Kf16bp = 0.4507 mM, Keq = 0.069 mM, Kdhap = 2 mM, Kgap = 2.4 mM, Kigap = 10 mM
   KEGG R01068, EC 4.1.2.13, GO:0004332
8. glycerol 3-phosphate dehydrogenase (biochemical reaction): dihydroxyacetone phosphate [cell] + NADH [cell] <=> glycerol 3-phosphate [cell] + NAD [cell]
   modifiers: ADP [cell] (lowers the rate), ATP [cell] (lowers the rate), fructose 1,6-bisphosphate [cell] (lowers the rate), GPD1 [cell], GPD2 [cell], dihydroxyacetone phosphate [cell], NADH [cell], glycerol 3-phosphate [cell], NAD [cell]
   rate = cell * rmm2_3i(DHAP, NADH, G3P, NAD, F16bP, ATP, ADP, Vmax, Kdhap, Knadh, Kg3p, Knad, Kfbp, Katp, Kadp, Keq)
   with Vmax = 0.783333 mM per second, Knadh = 0.023 mM, Kdhap = 0.54 mM, Keq = 10000, Kfbp = 4.8 mM, Katp = 0.73 mM, Kadp = 2 mM, Knad = 0.93 mM, Kg3p = 1.2 mM
   EC 1.1.1.94, KEGG R00842
9. phosphoglyceromutase (biochemical reaction): 3-phosphoglycerate [cell] <=> 2-phosphoglycerate [cell]
   modifiers: GPM1 [cell] (raises the rate), 3-phosphoglycerate [cell], 2-phosphoglycerate [cell]
   rate = cell * rmm1(P3G, P2G, GPM1 * kcat, Kp3g, Kp2g, Keq)
   with kcat = 400 per second, Kp3g = 1.2 mM, Keq = 0.19, Kp2g = 1.41 mM
   EC 5.4.2.1, GO:0004619, KEGG R01518
10. glycerol 3-phosphatase (biochemical reaction): glycerol 3-phosphate [cell] => glycerol [cell]
   modifiers: HOR2 [cell], RHR2 [cell], glycerol 3-phosphate [cell]
   rate = cell * imm1_np(G3P, Vmax, Kg3p)
   with Vmax = 0.883333 mM per second, Kg3p = 3.5 mM
   EC 3.1.3.21, KEGG R00841
11. hexokinase [GLK1] (biochemical reaction): glucose [cell] + ATP [cell] <=> glucose 6-phosphate [cell] + ADP [cell]
   modifiers: GLK1 [cell] (raises the rate), glucose [cell], ATP [cell], glucose 6-phosphate [cell], ADP [cell]
   rate = cell * rmm2(GLC, ATP, G6P, ADP, GLK1 * kcat, Kglc, Katp, Kg6p, Kadp, Keq_HXK)
   with kcat = 0.0721 per second, Kglc = 0.0106 mM, Katp = 0.865 mM, Kg6p = 30 mM, Kadp = 0.23 mM
   KEGG R02848, EC 2.7.1.1, GO:0004396
12. hexokinase [HXK1] (biochemical reaction): glucose [cell] + ATP [cell] <=> glucose 6-phosphate [cell] + ADP [cell]
   modifiers: HXK1 [cell] (raises the rate), trehalose 6-phosphate [cell] (lowers the rate), glucose [cell], ATP [cell], glucose 6-phosphate [cell], ADP [cell]
   rate = cell * hxk_t6p(GLC, ATP, G6P, ADP, T6P, HXK1 * kcat, Kglc, Katp, Kg6p, Kadp, Kit6p, Keq_HXK)
   with kcat = 10.2 per second, Kglc = 0.15 mM, Katp = 0.293 mM, Kg6p = 30 mM, Kadp = 0.23 mM, Kit6p = 0.2 mM
   KEGG R02848, EC 2.7.1.1, GO:0004396
13. hexokinase [HXK2] (biochemical reaction): glucose [cell] + ATP [cell] <=> glucose 6-phosphate [cell] + ADP [cell]
   modifiers: HXK2 [cell] (raises the rate), trehalose 6-phosphate [cell] (lowers the rate), glucose [cell], ATP [cell], glucose 6-phosphate [cell], ADP [cell]
   rate = cell * hxk_t6p(GLC, ATP, G6P, ADP, T6P, HXK2 * kcat, Kglc, Katp, Kg6p, Kadp, Kit6p, Keq_HXK)
   with kcat = 63.1 per second, Kglc = 0.2 mM, Katp = 0.195 mM, Kg6p = 30 mM, Kadp = 0.23 mM, Kit6p = 0.04 mM
   KEGG R02848, EC 2.7.1.1, GO:0004396
14. pyruvate decarboxylase [PDC1] (biochemical reaction): pyruvate [cell] => acetaldehyde [cell]
   modifiers: PDC1 [cell] (raises the rate), pyruvate [cell]
   rate = cell * imm1_np(PYR, PDC1 * kcat, Kpyr)
   with kcat = 12.14 per second, Kpyr = 8.5 mM
   KEGG R00636, EC 4.1.1.1, GO:0004737
15. pyruvate decarboxylase [PDC5] (biochemical reaction): pyruvate [cell] => acetaldehyde [cell]
   modifiers: PDC5 [cell] (raises the rate), pyruvate [cell]
   rate = cell * imm1_np(PYR, PDC5 * kcat, Kpyr)
   with kcat = 10.32 per second, Kpyr = 7.08 mM
   KEGG R00636, EC 4.1.1.1, GO:0004737
16. pyruvate decarboxylase [PDC6] (biochemical reaction): pyruvate [cell] => acetaldehyde [cell]
   modifiers: PDC6 [cell] (raises the rate), pyruvate [cell]
   rate = cell * imm1_np(PYR, PDC6 * kcat, Kpyr)
   with kcat = 9.21 per second, Kpyr = 2.92 mM
   KEGG R00636, EC 4.1.1.1, GO:0004737
17. phosphofructokinase (biochemical reaction): ATP [cell] + fructose 6-phosphate [cell] => ADP [cell] + fructose 1,6-bisphosphate [cell]
   modifiers: AMP [cell] (raises the rate), fructose 2,6-bisphosphate [cell] (raises the rate), PFK1 [cell], PFK2 [cell], fructose 6-phosphate [cell], ATP [cell], fructose 1,6-bisphosphate [cell], ADP [cell]
   rate = cell * pfk_keq(F6P, ATP, F16bP, ADP, AMP, F26bP, min(PFK1, PFK2) * kcat, gR, Kf6p, Katp, L0, Ciatp, Kiatp, Camp, Kamp, Cf26, Kf26, Cf16, Kf16, Catp, Kadp, Keq)
   with kcat = 209.6 per second, gR = 5.12, Kf6p = 0.1 mM, Katp = 0.71 mM, L0 = 0.66, Ciatp = 100, Kiatp = 0.65 mM, Camp = 0.0845, Kamp = 0.0995 mM, Cf26 = 0.0174, Kf26 = 0.000682 mM, Cf16 = 0.397, Kf16 = 0.111 mM, Catp = 3, Kadp = 1 mM, Keq = 800
   EC 2.7.1.11, GO:0003872, KEGG R00756
18. phosphoglucose isomerase (biochemical reaction): glucose 6-phosphate [cell] <=> fructose 6-phosphate [cell]
   modifiers: PGI1 [cell] (raises the rate), glucose 6-phosphate [cell], fructose 6-phosphate [cell]
   rate = cell * rmm1(G6P, F6P, PGI1 * kcat, Kg6p, Kf6p, Keq)
   with kcat = 487.36 per second, Kg6p = 1.0257 mM, Keq = 0.29, Kf6p = 0.307 mM
   KEGG R00771, EC 5.3.1.9, GO:0004347
19. 3-phosphoglycerate kinase (biochemical reaction): ADP [cell] + 1,3-bisphosphoglycerate [cell] <=> ATP [cell] + 3-phosphoglycerate [cell]
   modifiers: PGK1 [cell] (raises the rate), 1,3-bisphosphoglycerate [cell], ADP [cell], 3-phosphoglycerate [cell], ATP [cell]
   rate = cell * pgk_fun(BPG, ADP, P3G, ATP, PGK1 * kcat, Kbpg, Kadp, Kp3g, Katp, Keq, nHadp)
   with kcat = 58.6 per second, Keq = 3200, Kp3g = 4.58 mM, Katp = 1.99 mM, Kbpg = 0.003 mM, Kadp = 0.2 mM, nHadp = 2
   KEGG R01512, EC 2.7.2.3, GO:0004618
20. phosphoglucomutase (biochemical reaction): glucose 6-phosphate [cell] <=> glucose 1-phosphate [cell]
   modifiers: PGM1 [cell], PGM2 [cell], glucose 6-phosphate [cell], glucose 1-phosphate [cell]
   rate = cell * rmm1(G6P, G1P, Vmax, Kg6p, Kg1p, Keq)
   with Vmax = 0.12762 mM per second, Kg6p = 0.05 mM, Kg1p = 0.023 mM, Keq = 0.1667
   EC 5.4.2.2
21. pyruvate kinase [CDC19] (biochemical reaction): ADP [cell] + phosphoenolpyruvate [cell] <=> ATP [cell] + pyruvate [cell]
   modifiers: CDC19 [cell] (raises the rate), fructose 1,6-bisphosphate [cell] (raises the rate), phosphoenolpyruvate [cell], ADP [cell], pyruvate [cell], ATP [cell]
   rate = cell * pyk_fun(PEP, ADP, PYR, ATP, F16bP, CDC19 * kcat, Kpep, Kadp, Kpyr, Katp, Keq_PYK, Kiatp, Kf16p, L0)
   with kcat = 20.146 per second, Kpep = 0.281 mM, Kadp = 0.243 mM, Kpyr = 21 mM, Katp = 1.5 mM, Kiatp = 9.3 mM, Kf16p = 0.2 mM, L0 = 100
   KEGG R00200, EC 2.7.1.40, GO:0004743
22. pyruvate kinase [PYK2] (biochemical reaction): ADP [cell] + phosphoenolpyruvate [cell] <=> ATP [cell] + pyruvate [cell]
   modifiers: PYK2 [cell], fructose 1,6-bisphosphate [cell], phosphoenolpyruvate [cell], ADP [cell], pyruvate [cell], ATP [cell]
   rate = cell * pyk_fun(PEP, ADP, PYR, ATP, F16bP, PYK2 * kcat, Kpep, Kadp, Kpyr, Katp, Keq_PYK, Kiatp, Kf16p, L0)
   with kcat = 0 per second, Kpep = 0.19 mM, Kadp = 0.3 mM, Kpyr = 21 mM, Katp = 1.5 mM, Kiatp = 9.3 mM, Kf16p = 0.2 mM, L0 = 100
   KEGG R00200, EC 2.7.1.40, GO:0004743
23. glyceraldehyde phosphate dehydrogenase [TDH1] (biochemical reaction): glyceraldehyde 3-phosphate [cell] + NAD [cell] <=> 1,3-bisphosphoglycerate [cell] + NADH [cell]
   modifiers: TDH1 [cell] (raises the rate), glyceraldehyde 3-phosphate [cell], NAD [cell], 1,3-bisphosphoglycerate [cell], NADH [cell]
   rate = cell * rmm2(GAP, NAD, BPG, NADH, TDH1 * kcat, Kgap, Knad, Kbpg, Knadh, Keq_TDH)
   with kcat = 19.12 per second, Kgap = 0.495 mM, Knad = 0.09 mM, Kbpg = 0.0098 mM, Knadh = 0.06 mM
   KEGG R01061, EC 1.2.1.12, GO:0004365
24. glyceraldehyde phosphate dehydrogenase [TDH2] (biochemical reaction): glyceraldehyde 3-phosphate [cell] + NAD [cell] <=> 1,3-bisphosphoglycerate [cell] + NADH [cell]
   modifiers: TDH2 [cell] (raises the rate), glyceraldehyde 3-phosphate [cell], NAD [cell], 1,3-bisphosphoglycerate [cell], NADH [cell]
   rate = cell * rmm2(GAP, NAD, BPG, NADH, TDH2 * kcat, Kgap, Knad, Kbpg, Knadh, Keq_TDH)
   with kcat = 8.633 per second, Kgap = 0.77 mM, Knad = 0.09 mM, Kbpg = 0.0098 mM, Knadh = 0.06 mM
   KEGG R01061, EC 1.2.1.12, GO:0004365
25. glyceraldehyde phosphate dehydrogenase [TDH3] (biochemical reaction): glyceraldehyde 3-phosphate [cell] + NAD [cell] <=> 1,3-bisphosphoglycerate [cell] + NADH [cell]
   modifiers: TDH3 [cell] (raises the rate), glyceraldehyde 3-phosphate [cell], NAD [cell], 1,3-bisphosphoglycerate [cell], NADH [cell]
   rate = cell * rmm2(GAP, NAD, BPG, NADH, TDH3 * kcat, Kgap, Knad, Kbpg, Knadh, Keq_TDH)
   with kcat = 18.162 per second, Kgap = 0.423 mM, Knad = 0.09 mM, Kbpg = 0.909 mM, Knadh = 0.06 mM
   KEGG R01061, EC 1.2.1.12, GO:0004365
26. triosephosphate isomerase (biochemical reaction): dihydroxyacetone phosphate [cell] <=> glyceraldehyde 3-phosphate [cell]
   modifiers: TPI1 [cell] (raises the rate), dihydroxyacetone phosphate [cell], glyceraldehyde 3-phosphate [cell]
   rate = cell * tpi_fun(DHAP, GAP, TPI1 * kcat, Kdhap, Kgap, Kigap, Keq)
   with kcat = 564.38 per second, Kdhap = 6.454 mM, Kgap = 5.25 mM, Kigap = 35.1 mM, Keq = 0.045
   KEGG R01015, EC 5.3.1.1, GO:0004807
27. T6P phosphatase (biochemical reaction): trehalose 6-phosphate [cell] => trehalose [cell]
   modifiers: TPS1 [cell], TPS2 [cell], trehalose 6-phosphate [cell]
   rate = cell * imm1_np(T6P, Vmax, Kt6p)
   with Vmax = 2.34 mM per second, Kt6p = 0.5 mM
   EC 3.1.3.12
28. T6P synthase (biochemical reaction): glucose 6-phosphate [cell] + UDP glucose [cell] => trehalose 6-phosphate [cell] + UDP [cell]
   modifiers: TPS1 [cell], TPS2 [cell], glucose 6-phosphate [cell], UDP glucose [cell]
   rate = cell * imm2_np(G6P, UDG, Vmax, Kg6p, Kudg)
   with Vmax = 0.49356 mM per second, Kg6p = 3.8 mM, Kudg = 0.886 mM
   EC 2.4.1.15
29. UDP glucose phosphorylase (biochemical reaction): glucose 1-phosphate [cell] + UTP [cell] => UDP glucose [cell]
   modifiers: UGP1 [cell], UTP [cell], glucose 1-phosphate [cell], UDP glucose [cell]
   rate = cell * ugp_fun(UTP, G1P, UDG, Vmax, Kutp, Kiutp, Kg1p, Kiudg)
   with Vmax = 13.2552 mM per second, Kutp = 0.11 mM, Kiutp = 0.11 mM, Kg1p = 0.32 mM, Kiudg = 0.0035 mM
   EC 2.7.7.9
30. acetate branch (biochemical reaction): acetaldehyde [cell] + NAD [cell] => acetate [cell] + NADH [cell]
   modifiers: acetaldehyde [cell], NAD [cell]
   rate = cell * ima(AcAld * NAD, k)
   with k = 0.0055434 per mM per second
   GO:0006105
31. succinate branch (biochemical reaction): pyruvate [cell] + 3 NAD [cell] => 0.75 succinate [cell] + 3 NADH [cell]
   modifiers: pyruvate [cell], NAD [cell]
   rate = cell * ima(PYR * NAD, k)
   with k = 0 per mM per second
   GO:0006105
32. UDP to UTP pseudoreaction (biochemical reaction): UDP [cell] + ATP [cell] => UTP [cell] + ADP [cell]
   modifiers: UDP [cell], ATP [cell]
   rate = cell * ima(UDP * ATP, k)
   with k = 0.0745258 per mM per second
33. glucose transport (transport): glucose [extracellular] <=> glucose [cell]
   modifiers: glucose [extracellular], glucose [cell]
   rate = cell * fd(GLCx, GLC, Vmax, Kglc, Ki)
   with Vmax = 3.35 mM per second, Kglc = 0.9 mM, Ki = 0.91
   GO:0015758

Rules and equations
- AMP = max(sum_AXP - ATP - ADP, 0)
- NADH = max(sum_NAD - NAD, 0)
- UDG = max(sum_UXP - UTP - UDP, 0)
- energy_charge = (ATP + ADP / 2) / sum_AXP
- fit_conc = sqrt(((1 - DHAP * volume * NA / 3496987)^2 + (1 - F16bP * volume * NA / 13800392)^2 + (1 - F6P * volume * NA / 708930)^2 + (1 - G6P * volume * NA / 2326001)^2 + (1 - GAP * volume * NA / 951170)^2 + (1 - GLC * volume * NA / 18909525)^2 + (1 - PEP * volume * NA / 1836769)^2 + (1 - PYR * volume * NA / 6348755)^2 + (1 - sum_PXG * volume * NA / 1618640)^2) / 9)
- sum_PXG = P2G + P3G

Functions
- fd(S, P, V, K, Ki) = V * (S - P) / K / (1 + S / K + P / K + Ki * S / K * P / K)
- rmm2(S1, S2, P1, P2, V, KS1, KS2, KP1, KP2, Keq) = V * (S1 * S2 / (KS1 * KS2) - P1 * P2 / (KS1 * KS2 * Keq)) / ((1 + S1 / KS1 + P1 / KP1) * (1 + S2 / KS2 + P2 / KP2))
- rmm1(S, P, V, KS, KP, Keq) = V * (S / KS - P / (KS * Keq)) / (1 + S / KS + P / KP)
- rmm_ub(S, P1, P2, V, KS, KP1, KP2, KiP2, Keq) = V * (S / KS - P1 * P2 / (KS * Keq)) / (1 + S / KS + P1 / KP1 + P2 / KP2 + S * P2 / (KS * KiP2) + P1 * P2 / (KP1 * KP2))
- rma(S, P, k, Keq) = k * (S - P / Keq)
- hill(S, Vmax, KS, nH) = Vmax * (S / KS)^nH / (1 + (S / KS)^nH)
- rmm_bb(S1, S2, P1, P2, V, KS1, KiS1, KS2, KiS2, KP1, KiP1, KP2, KiP2, Keq) = V * (S1 * S2 / (KS1 * KiS2) - P1 * P2 / (KS1 * KiS2 * Keq)) / (1 + S2 / KiS2 + S1 * KS2 / (KiS2 * KS1) + P1 * KP2 / (KiP2 * KP1) + P2 / KiP2 + S1 * S2 / (KiS2 * KS1) + S2 * P1 * KP2 / (KiS2 * KiP2 * KP1) + S1 * P2 * KS2 / (KiS2 * KiP2 * KS1) + P1 * P2 / (KP1 * KiP2) + S1 * S2 * P1 / (KiS2 * KiP1 * KS1) + S1 * P1 * P2 / (KiS1 * KiP2 * KP1))
- ima(S, k) = k * S
- pfk_keq(F6P, ATP, F16bP, ADP, AMP, F26bP, Vmax, gR, Kf6p, Katp, L0, Ciatp, Kiatp, Camp, Kamp, Cf26, Kf26, Cf16, Kf16, Catp, Kadp, Keq) = Vmax * gR * F6P / Kf6p * ATP / Katp * (1 - F16bP * ADP / (F6P * ATP) / Keq) * (1 + F6P / Kf6p + ATP / Katp + gR * F6P / Kf6p * ATP / Katp + F16bP / Kf16 + ADP / Kadp + gR * F16bP / Kf16 * ADP / Kadp) / ((1 + F6P / Kf6p + ATP / Katp + gR * F6P / Kf6p * ATP / Katp + F16bP / Kf16 + ADP / Kadp + gR * F16bP / Kf16 * ADP / Kadp)^2 + L0 * ((1 + Ciatp * ATP / Kiatp) / (1 + ATP / Kiatp))^2 * ((1 + Camp * AMP / Kamp) / (1 + AMP / Kamp))^2 * ((1 + Cf26 * F26bP / Kf26 + Cf16 * F16bP / Kf16) / (1 + F26bP / Kf26 + F16bP / Kf16))^2 * (1 + Catp * ATP / Katp)^2)
- max(a, b) = (a + b + abs(a - b)) / 2
- imm1_np(S, V, KS) = V * S / KS / (1 + S / KS)
- rmm2_3i(S1, S2, P1, P2, i1, i2, i3, V, KS1, KS2, KP1, KP2, Ki1, Ki2, Ki3, Keq) = V / (KS1 * KS2) * (S1 * S2 - P1 * P2 / Keq) / ((1 + i1 / Ki1 + i2 / Ki2 + i3 / Ki3) * (1 + S1 / KS1 + P1 / KP1) * (1 + S2 / KS2 + P2 / KP2))
- min(a, b) = (a + b - abs(a - b)) / 2
- imm2_np(S1, S2, V, KS1, KS2) = V * S1 * S2 / (KS1 * KS2) / ((1 + S1 / KS1) * (1 + S2 / KS2))
- ugp_fun(UTP, G1P, UDG, Vmax, Kutp, Kiutp, Kg1p, Kiudg) = Vmax * UTP * G1P / (Kutp * Kg1p) / (Kiutp / Kutp + UTP / Kutp + G1P / Kg1p + UTP * G1P / (Kutp * Kg1p) + Kiutp / Kutp * UDG / Kiudg + G1P * UDG / (Kg1p * Kiudg))
- hxk_t6p(S1, S2, P1, P2, I, V, KS1, KS2, KP1, KP2, KI, Keq) = V * (S1 * S2 / (KS1 * KS2) - P1 * P2 / (KS1 * KS2 * Keq)) / ((1 + S1 / KS1 + P1 / KP1 + I / KI) * (1 + S2 / KS2 + P2 / KP2))
- pgk_fun(S1, S2, P1, P2, V, KS1, KS2, KP1, KP2, Keq, nS2) = V * (S2 / KS2)^(nS2 - 1) * (S1 * S2 / (KS1 * KS2) - P1 * P2 / (KS1 * KS2 * Keq)) / ((1 + S1 / KS1 + P1 / KP1) * (1 + (S2 / KS2)^nS2 + P2 / KP2))
- pyk_fun(PEP, ADP, PYR, ATP, F16bP, Vmax, Kpep, Kadp, Kpyr, Katp, Keq, Kiatp, Kf16p, L0) = Vmax * (PEP * ADP - PYR * ATP / Keq) / (Kpep * Kadp) / ((1 + PEP / Kpep + PYR / Kpyr + L0 * (ATP / Kiatp + 1) / (F16bP / Kf16p + 1)) * (1 + ADP / Kadp + ATP / Katp))
- tpi_fun(S, P, V, KS, KP, KiP, Keq) = V / KS * (S - P / Keq) / (1 + S / KS + P / KP * (1 + (P / KiP)^4))

Parameters
Keq_ADH = 14492.8; Keq_ENO = 6.7; Keq_HXK = 2000; Keq_PYK = 6500; Keq_TDH = 0.00533413; NA (Avogadro constant) = 6.02214e+20 per mmol; sum_AXP = 6.02 mM; sum_NAD = 1.59 mM; sum_UXP = 1.39785 mM; volume = 5e-15 litre

Initial assignments
- ADH1 = 493540 / volume / NA
- ADH5 = 12797 / volume / NA
- ACE = 671469373 / volume / NA
- CDC19 = 6167846 / volume / NA
- DHAP = 3496987 / volume / NA
- EtOH = 668127260 / volume / NA
- ENO1 = 2066714 / volume / NA
- ENO2 = 5945196 / volume / NA
- F16bP = 13800392 / volume / NA
- F6P = 708930 / volume / NA
- FBA1 = 4030000 / volume / NA
- G6P = 2326001 / volume / NA
- GAP = 951170 / volume / NA
- GLC = 18909525 / volume / NA
- GPM1 = 2198082 / volume / NA
- GLK1 = 135760 / volume / NA
- G3P = 825042 / volume / NA
- GPD1 = 20581 / volume / NA
- GPD2 = 2389 / volume / NA
- G1P = 1623715 / volume / NA
- HXK1 = 50528 / volume / NA
- HXK2 = 184673 / volume / NA
- HOR2 = 16481 / volume / NA
- PEP = 1836769 / volume / NA
- PYR = 6348755 / volume / NA
- PDC1 = 3215253 / volume / NA
- PDC5 = 37201 / volume / NA
- PDC6 = 19695 / volume / NA
- PFK1 = 140873 / volume / NA
- PFK2 = 117542 / volume / NA
- PGI1 = 416403 / volume / NA
- PGK1 = 775823 / volume / NA
- PYK2 = 18277 / volume / NA
- PGM1 = 9823 / volume / NA
- PGM2 = 3790 / volume / NA
- RHR2 = 154108 / volume / NA
- TRH = 46334 / volume / NA
- TDH1 = 1056478 / volume / NA
- TDH3 = 12659757 / volume / NA
- TPI1 = 886332 / volume / NA
- TPS1 = 10215 / volume / NA
- TPS2 = 8009 / volume / NA
- UGP1 = 18675 / volume / NA